Relations of Homo sapiens ZNF425 in Comparative Toxicogenomics Database, through Pathway Commons

ZNF425 is affected by Lactic Acid [PMID 30851411]; N(alpha)-methyl-L-tryptophan [PMID 31054353]; acrylamide [PMID 32763439]; aflatoxin B1 [PMID 21641981]; aristolochic acid A [PMID 33212167]; benzo[a]pyrene [PMID 20064835]; crocidolite asbestos [PMID 29523930]; ethanol [PMID 28986285]; iron dichloride [PMID 35984750]; paracetamol [PMID 29067470]; silicon dioxide [PMID 25895662]; sunitinib [PMID 31533062]; urethane [PMID 28818685]; valproic acid [PMID 29154799].